rhodotorulic acid
Homo sapiens, Comparative Toxicogenomics Database, MeSH C003305

Rhodotorulic acid results in decreased activity of protein:
- MMP2 (PMID 10086886)

Interactions in context:
- Calcium Chloride inhibits the reaction [rhodotorulic acid results in decreased activity of MMP2 protein] (PMID 10086886)
- ferric chloride inhibits the reaction [rhodotorulic acid results in decreased activity of MMP2 protein] (PMID 10086886)
